Regulator: RRM2 (ribonucleotide reductase regulatory subunit M2)
Species: Homo sapiens
Database: CollecTRI2
Regulator class: candidate transcription cofactor
Content: signed links from curated resources and from text mining of abstracts (ExTRI2); counts in brackets are statements of an increase or a decrease

Activated targets (12):
- ZHX2 (zinc fingers and homeoboxes 2): ExTRI2; PMID 24360663
- EREG (epiregulin): ExTRI2; PMID 26333382
- DCK (deoxycytidine kinase): ExTRI2; PMID 35716217
- MMP9 (matrix metallopeptidase 9): ExTRI2; PMID 24360663
- ANXA1 (annexin A1): ExTRI2; PMID 37968699
- CD47 (CD47 molecule): ExTRI2; PMID 30755480
- AKT1 (AKT serine/threonine kinase 1): ExTRI2; PMID 32256828
- HIF1A (hypoxia inducible factor 1 subunit alpha): ExTRI2; PMID 24423925
- CDR1-AS (CDR1 antisense RNA): ExTRI2; PMID 38067260
- VEGFA (vascular endothelial growth factor A): ExTRI2 (5 up, 1 down); PMID 24423925, 32256828, 19250552
- CD274 (CD274 molecule): ExTRI2; PMID 38058821
- UBQLN1 (ubiquilin 1): ExTRI2; PMID 30755480

Repressed targets (13):
- ATG12 (autophagy related 12): ExTRI2; PMID 24905824
- ATG5 (autophagy related 5): ExTRI2; PMID 24905824
- BCL2 (BCL2 apoptosis regulator): ExTRI2 (1 up, 1 down); PMID 23719266, 32003677
- BECN1 (beclin 1): ExTRI2; PMID 24905824
- CASP3 (caspase 3): ExTRI2 (1 up, 1 down); PMID 36651245
- CASP8 (caspase 8): ExTRI2 (1 up, 1 down); PMID 36651245
- MAP1LC3B (microtubule associated protein 1 light chain 3 beta): ExTRI2; PMID 24905824
- MIR193B (microRNA 193b): ExTRI2; PMID 31225930
- PLAU (plasminogen activator, urokinase): ExTRI2 (1 up, 1 down); PMID 22166006
- PTBP1 (polypyrimidine tract binding protein 1): ExTRI2; PMID 27288314
- PTBP2 (polypyrimidine tract binding protein 2): ExTRI2; PMID 27288314
- PTGS2 (prostaglandin-endoperoxide synthase 2): ExTRI2; PMID 30027502
- THBS1 (thrombospondin 1): ExTRI2; PMID 19250552

Targets with no sign in the literature, given a positive sign by the database's default rules (10):
- MIR211 (microRNA 211): ExTRI2; PMID 29731918
- NUMB (NUMB endocytic adaptor protein): ExTRI2; PMID 26853560
- FAS (Fas cell surface death receptor): ExTRI2; PMID 29450990
- TGIF1 (TGFB induced factor homeobox 1): ExTRI2; PMID 38067260
- VIM (vimentin): ExTRI2; PMID 32416156
- APOB (apolipoprotein B): ExTRI2; PMID 11871661
- HMMR (hyaluronan mediated motility receptor): ExTRI2; PMID 36750807
- CDH1 (cadherin 1): ExTRI2; PMID 32416156
- TPM1 (tropomyosin 1): ExTRI2; PMID 22153504
- CELF2 (CUGBP Elav-like family member 2): ExTRI2; PMID 14973222
